Data on one enzyme class from the literature (BRENDA)

Wissler, J.H. D-Xylose:NADP+ oxidoreductase of arterial vessels and eye lens: a new enzyme and a final link in ATP-independent cycling of reducing equivalents in aldose-polyol-ketose interconvention (1977), Hoppe-Seyler's Z. Physiol. Chem., 358, 1300-1301.
Organisms: Bos taurus, Canis lupus familiaris, Sus scrofa
Substrates and products: 2-deoxy-D-glucose + NADP+ -> 2-deoxy-D-glucono-1,5-lactone + NADPH + H+ [Sus scrofa, Bos taurus, Canis lupus familiaris]; D-galactose + NADP+ -> D-galactono-1,5-lactone + NADPH [Sus scrofa, Bos taurus, Canis lupus familiaris]; D-glucose + NADP+ -> D-glucono-1,5-lactone + NADPH + H+ [Sus scrofa, Bos taurus, Canis lupus familiaris]; D-mannose + NADP+ -> D-mannono-1,5-lactone + NADPH [Sus scrofa, Bos taurus, Canis lupus familiaris]; D-ribose + NADP+ -> ? [Sus scrofa, Bos taurus, Canis lupus familiaris]; D-xylose + NADP+ -> D-xylono-1,5-lactone + NADPH + H+ [Sus scrofa, Bos taurus, Canis lupus familiaris]; L-arabinose + NADP+ -> L-arabinono-1,4-lactone + NADPH [Sus scrofa, Bos taurus, Canis lupus familiaris]; D-arabinose, D-ribose, D-glucose and D-galactose are oxidized at 10-30% the rate of D-xylose [Sus scrofa, Bos taurus, Canis lupus familiaris]
Cofactors: NADP+ (beta-NADP+ acts as coenzyme exclusively) [Sus scrofa, Bos taurus, Canis lupus familiaris]
Source tissue: aorta [Sus scrofa, Canis lupus familiaris]; coronary artery [Sus scrofa, Canis lupus familiaris]; lens [Sus scrofa, Bos taurus, Canis lupus familiaris]
Molecular weight: 48000 Da (gel filtration) [Sus scrofa, Bos taurus, Canis lupus familiaris]

Suzuki, T.; Onishi, H. Oxidation and reduction of D-xylose by cell-free extract of Pichia quercuum (1973), Appl. Microbiol., 25, 850-852.
Organisms: Starmera quercuum
Substrates and products: D-xylose + NADP+ -> D-xylono-1,5-lactone + NADPH + H+
Cofactors: NADP+

Zepeda, S.; Monasterio, O.; Ureta, T. NADP(+)-dependent D-xylose dehydrogenase from pig liver. Purification and properties (1990), Biochem. J., 266, 637-644.
Organisms: Sus scrofa
Reaction and mechanism: D-xylose + NADP+ = D-xylono-1,5-lactone + NADPH + H+ (mechanism)
Substrates and products: 2-deoxy-D-glucose + NADP+ -> 2-deoxy-D-glucono-1,5-lactone + NADPH + H+; D-arabinose + NADP+ <=> D-arabinono-1,5-lactone + NADPH + H+; D-galactose + NADP+ -> D-galactono-1,5-lactone + NADPH; D-glucose + NADP+ -> D-glucono-1,5-lactone + NADPH + H+; D-mannose + NADP+ -> D-mannono-1,5-lactone + NADPH; D-ribose + NADP+ -> ?; D-xylose + NADP+ -> D-xylono-1,5-lactone + NADPH + H+; L-arabinose + NADP+ -> L-arabinono-1,4-lactone + NADPH
Cofactors: not: NAD+; NADP+
Inhibitors (-): L-Lyxose; NAD+
KM: 0.09 mM for NADP+; 6.5 mM for D-xylose; 8.8 mM for D-xylose; 27 mM for D-ribose; 49 mM for D-glucose; 54 mM for 2-deoxy-D-glucose; 57 mM for L-arabinose; 130 mM for D-arabinose; 140 mM for D-galactose
kcat: 9 s-1 for D-arabinose; 12 s-1 for D-galactose; 16 s-1 for D-glucose; 22 s-1 for 2-deoxy-D-glucose; 40 s-1 for D-ribose; 45 s-1 for L-arabinose; 58 s-1 for D-xylose
Specific activity: 7.1 µmol/min/mg
Source tissue: liver
Subunits: dimer (2 * 32000, SDS-PAGE)
Molecular weight: 32000 Da (2 * 32000, SDS-PAGE); 62000 Da (gel filtration)
pH optimum: 8
Temperature optimum: 30 °C (assay at)

Asada, Y.; Aoki, S.; Ishikura, S.; Usami, N.; Hara, A. Roles of His-79 and Tyr-180 of D-xylose/dihydrodiol dehydrogenase in catalytic function (2000), Biochem. Biophys. Res. Commun., 278, 333-337.
Organisms: Macaca fuscata
Substrates and products: camphorquinone + NADPH -> (1R)-1,7,7-trimethylbicyclo[2.2.1]heptane-2,3-diol + NADP+; D-xylose + NADP+ -> D-xylono-1,5-lactone + NADPH + H+; catalyzing oxidation of trans-dihydrodiols of aromatic hydrocarbons to corresponding catechols, probably identical with dimeric dihydrodiol dehydrogenase EC 1.3.1.20
Cofactors: NADP+
Inhibitors (-): high salt concentration (recombinant H79Q mutant)
KM: phosphate buffer increases the Km-value, especially for mutant H79Q, compared with Tris buffer; 0.0006 mM for NADPH (camphorquinone); 0.0006 mM for NADP+ (D-xylose); 0.014 mM for NADP+ (D-xylose, mutant H79Q); 0.028 mM for NADPH (camphorquinone, mutant H79Q); 0.1 mM for Camphorquinone; 0.51 mM for Camphorquinone (mutant H79Q); 4.4 mM for D-xylose; 67 mM for D-xylose (mutant H79Q)
Specific activity: 5.3-5.5 µmol/min/mg (wild-type and mutant H79Q); 18 µmol/min/mg (substrate camphorquinone, mutant H79Q); 33 µmol/min/mg (substrate camphorquinone)
Source tissue: kidney
Variants: H79Q (increase in Km more than 25fold, increase in Kd more than 7fold, with high ionic strength Km increased by 190fold and inhibited the enzyme); Y180F (almost inactive, high affinity for NADP(H))
Subunits: dimer (2 * 36000, SDS-PAGE)
Molecular weight: 36000 Da (2 * 36000, SDS-PAGE); 70000 Da (about, gel filtration)
Cloning: cDNA subcloned in expression vector pRset, overexpression in Escherichia coli
Purification: recombinant enzyme and mutants Y180F, H79Q

Aoki, S.; Ishikura, S.; Asada, Y.; Usami, N.; Hara, A. Identity of dimeric dihydrodiol dehydrogenase as NADP+-dependent D-xylose dehydrogenase in pig liver (2001), Chem. Biol. Interact., 130-132, 775-784.
Organisms: Canis lupus familiaris, Homo sapiens, Macaca fuscata, Oryctolagus cuniculus, Sus scrofa
Reaction and mechanism: D-xylose + NADP+ = D-xylono-1,5-lactone + NADPH + H+ (ordered bi-bi mechanism) [Sus scrofa]
Natural substrates and products: D-xylose + NADP+ -> D-xylono-1,5-lactone + NADPH + H+ [Homo sapiens, Sus scrofa, Oryctolagus cuniculus, Canis lupus familiaris, Macaca fuscata]
Substrates and products: catalyzing oxidation of trans-dihydrodiols of aromatic hydrocarbons to corresponding catechols, probably identical with dimeric dihydrodiol dehydrogenase EC 1.3.1.20 [Homo sapiens, Oryctolagus cuniculus, Canis lupus familiaris, Macaca fuscata]; trans-benzene dihydrodiol + NADP+ -> ? (dihydrodiol dehydrogenase activity, probably identical with EC 1.3.1.20) [Sus scrofa, Oryctolagus cuniculus, Canis lupus familiaris, Macaca fuscata]; trans-naphthalene dihydrodiol + NADP+ -> ? (dihydrodiol dehydrogenase activity, probably identical with EC 1.3.1.20) [Sus scrofa, Oryctolagus cuniculus, Canis lupus familiaris, Macaca fuscata]
Cofactors: Tyr71, His79, Lys97 involved in coenzyme binding [Macaca fuscata]; NADP+ [Homo sapiens, Sus scrofa, Oryctolagus cuniculus, Canis lupus familiaris]; NADP+ (Tyr71, His79, Lys97 involved in coenzyme binding) [Macaca fuscata]
Activators (+): KCl (increase in activity about 2fold) [Sus scrofa]; MgCl2 (increase in activity about 4fold) [Sus scrofa]; higher salt concentration elevates the activity [Sus scrofa]
Inhibitors (-): high salt concentration (recombinant H79Q mutant) [Macaca fuscata]
KM: 0.0011 mM for NADP+ (+ 20 mM MgCl2) [Sus scrofa]; 1.3 mM for D-xylose (25 mM Tris + 20 mM MgCl2) [Sus scrofa]; 6.4 mM for D-xylose [Macaca fuscata]; 6.5 mM for D-xylose [Sus scrofa]
Specific activity: 7.6 µmol/min/mg [Sus scrofa]; 9 µmol/min/mg [Macaca fuscata]
Source tissue: intestine (exclusively) [Homo sapiens]; kidney (exclusively) [Macaca fuscata]; lens [Sus scrofa, Oryctolagus cuniculus, Canis lupus familiaris]; liver [Sus scrofa, Canis lupus familiaris]; enzyme activity is found in almost all tissues [Sus scrofa]
Variants: H79Q (large increase in Km for coenzyme and substrates) [Macaca fuscata]; Y180F [Macaca fuscata]
pH optimum: 7.5 (assay at) [Sus scrofa, Oryctolagus cuniculus, Canis lupus familiaris, Macaca fuscata]; 10 (dihydrodiol dehydrogenase activity assay at) [Sus scrofa, Oryctolagus cuniculus, Canis lupus familiaris, Macaca fuscata]

Johnsen, U.; Schonheit, P. Novel xylose dehydrogenase in the halophilic archaeon Haloarcula marismortui (2004), J. Bacteriol., 186, 6198-6207.
Organisms: Haloarcula marismortui
Natural substrates and products: D-xylose + NADP+ -> D-xylonolactone + NADPH + H+ (initial step in xylose degradation)
Substrates and products: D-glucose + NADP+ -> D-gluconolactone + NADPH + H+ (reaction is catalyzed with 70fold lower catalytic efficiency (kcat/KM) compared to activity with D-xylose + NADP*); D-ribose + NADP+ -> D-ribonolactone + NADPH + H+ (reaction is catalyzed with 1.8fold lower catalytic efficiency (kcat/KM) compared to activity with D-xylose + NADP*); D-xylose + NAD+ -> D-xylonolactone + NADH + H+ (Vmax/Km for NADP+ is 7fold higher than Vmax/KM for NAD+); D-xylose + NADP+ -> D-xylonolactone + NADPH + H+ (Vmax/Km for NADP+ is 7fold higher than Vmax/KM for NAD+)
Cofactors: NAD+ (Vmax/Km for NADP+ is 7fold higher than Vmax/KM for NAD+); NADP+ (preferred electron acceptor. Vmax/Km for NADP+ is 7fold higher than Vmax/KM for NAD+)
Metals and ions: KCl (maximal activity at 1.5 M); MgCl2 (maximal activity at 100 M); NaCl (maximal activity at 1.5 M)
KM: 1.2 mM for D-xylose (pH 8.3, 37°C); 2.3 mM for D-ribose (pH 8.3, 37°C); 64 mM for D-glucose (pH 8.3, 37°C)
kcat: 273 s-1 for D-glucose (pH 8.3, 37°C); 356 s-1 for D-xylose (pH 8.3, 37°C); 360 s-1 for D-ribose (pH 8.3, 37°C)
kcat/KM: 0.043 mM-1 s-1 for D-glucose (pH 8.3, 37°C); 1.57 mM-1 s-1 for D-ribose (pH 8.3, 37°C); 2.97 mM-1 s-1 for D-xylose (pH 8.3, 37°C)
Specific activity: 100 µmol/min/mg (pH 8.8, 37°C)
Source tissue: culture condition:xylose-grown cell
Subunits: homotetramer (4 * 39900, SDS-PAGE)
Molecular weight: 39900 Da (4 * 39900, SDS-PAGE); 175000 Da (gel filtration)
pH optimum: 8.3
pH range: 7-9 (more than 50% of maximal activity)
Temperature optimum: 37 °C (assay at); 50 °C
Temperature range: 25-50 °C (activity increases exponentially with temperature between 25°C and 45°C. 50°C: optimum)
Cloning: overexpression in Escherichia coli

Carbone, V.; Sumii, R.; Ishikura, S.; Asada, Y.; Hara, A.; El-Kabbani, O. Structure of monkey dimeric dihydrodiol dehydrogenase in complex with isoascorbic acid (2008), Acta Crystallogr. Sect. D, 64, 532-542.
Organisms: Macaca fascicularis
Natural substrates and products: D-xylose + NADP+ -> D-xylono-1,5-lactone + NADPH + H+ (enzyme has dehydrogenase and reductase activities, enzyme is identical to dihydrodiol dehydrogenase); D-xylose dehydrogenase catalyzes the NADP+-linked oxidation of dihydrodiols of aromatic hydrocarbons to their corresponding catechols and is regarded as a toxication enzyme in the metabolism of carcinogenic polycyclic aromatic hydrocarbons because oxidation by the enzyme yields reactive and redox-active ortho-quinones and reactive oxygen species, broad substrate specificity indicates additional roles of the enzyme in the metabolism of endogenous and xenobiotic carbonyl compounds and the prevention of the development of glycation
Cofactors: NADP+
Inhibitors (-): 4-hydroxyacetophenone; isoascorbic acid (competitive inhibitor)
KM: 2.4 mM for D-xylose (oxidation reaction of mutant R41A, 25 mM Tris-HCl pH 7.5, 0.25 mM NADP+, 50 mM d-xylose); 2.9 mM for D-xylose (oxidation reaction of mutant R41D, 25 mM Tris-HCl pH 7.5, 0.25 mM NADP+, 50 mM d-xylose); 3.4 mM for D-xylose (oxidation reaction of mutant R37A, 25 mM Tris-HCl pH 7.5, 0.25 mM NADP+, 50 mM d-xylose); 4.4 mM for D-xylose (oxidation reaction of wild type enzyme, 25 mM Tris-HCl pH 7.5, 0.25 mM NADP+, 50 mM d-xylose); 8-9 mM for D-xylose (oxidation reaction of mutant F279A, 25 mM Tris-HCl pH 7.5, 0.25 mM NADP+, 50 mM d-xylose); 11 mM for D-xylose (oxidation reaction of mutant R37D, 25 mM Tris-HCl pH 7.5, 0.25 mM NADP+, 50 mM d-xylose); 14 mM for D-xylose (oxidation reaction of mutant W254Y, 25 mM Tris-HCl pH 7.5, 0.25 mM NADP+, 50 mM d-xylose); 15 mM for D-xylose (oxidation reaction of mutant H79Q, 25 mM Tris-HCl pH 7.5, 0.25 mM NADP+, 50 mM d-xylose); 36 mM for D-xylose (oxidation reaction of mutant F154A, 25 mM Tris-HCl pH 7.5, 0.25 mM NADP+, 50 mM d-xylose); 41 mM for D-xylose (oxidation reaction of mutant H76Q, 25 mM Tris-HCl pH 7.5, 0.25 mM NADP+, 50 mM d-xylose); 65 mM for D-xylose (oxidation reaction of mutant A36D, 25 mM Tris-HCl pH 7.5, 0.25 mM NADP+, 50 mM d-xylose); 67 mM for D-xylose (oxidation reaction of mutant W125Y, 25 mM Tris-HCl pH 7.5, 0.25 mM NADP+, 50 mM d-xylose); 90 mM for D-xylose (oxidation reaction of mutant W254A, 25 mM Tris-HCl pH 7.5, 0.25 mM NADP+, 50 mM d-xylose)
kcat: 0.4 s-1 for D-xylose (oxidation reaction of mutant R37D, 25 mM Tris-HCl pH 7.5, 0.25 mM NADP+, 50 mM D-xylose); 0.45 s-1 for D-xylose (oxidation reaction of mutant A36D, 25 mM Tris-HCl pH 7.5, 0.25 mM NADP+, 50 mM D-xylose); 0.5 s-1 for D-xylose (oxidation reaction of mutant H76Q, 25 mM Tris-HCl pH 7.5, 0.25 mM NADP+, 50 mM D-xylose); 0.9 s-1 for D-xylose (oxidation reaction of mutant H79Q, 25 mM Tris-HCl pH 7.5, 0.25 mM NADP+, 50 mM D-xylose); 1 s-1 for D-xylose (oxidation reaction of mutant R41D, 25 mM Tris-HCl pH 7.5, 0.25 mM NADP+, 50 mM D-xylose); 1.2 s-1 for D-xylose (oxidation reaction of mutant R37A, 25 mM Tris-HCl pH 7.5, 0.25 mM NADP+, 50 mM D-xylose); 1.7 s-1 for D-xylose (oxidation reaction of mutant R41A, 25 mM Tris-HCl pH 7.5, 0.25 mM NADP+, 50 mM D-xylose); 2.6 s-1 for D-xylose (oxidation reaction of wild type enzyme, 25 mM Tris-HCl pH 7.5, 0.25 mM NADP+, 50 mM D-xylose)
Variants: A36D (site-directed mutagenesis); D280A (by site-directed mutagenesis); F154A (by site-directed mutagenesis); F279A (by site-directed mutagenesis); H76Q (by site-directed mutagenesis); H79Q (by site-directed mutagenesis); K97M (by site-directed mutagenesis); K97R (by site-directed mutagenesis); R37A (site-directed mutagenesis); R37D (site-directed mutagenesis); R41A (by site-directed mutagenesis); R41D (by site-directed mutagenesis); W125Y (by site-directed mutagenesis); W254A (by site-directed mutagenesis); W254Y (by site-directed mutagenesis)
Subunits: dimer
pH optimum: 7.5 (assay at)
Crystal structure: crystals are obtained at 19.9°C in a culture plate via the vapour-diffusion method, crystal structure of dimeric D-xylose dehydrogenase complexed with the inhibitor isoascorbic acid is determined at 2.59 A resolution
Cloning: wild-type protein and mutants are expressed in Escherichia coli BL21 (DE3)
Purification: the recombinant enzymes are purified from the 12000g supernatants of the homogenates of the cells

Berghaell, S.; Hilditch, S.; Penttilae, M.; Richard, P. Identification in the mould Hypocrea jecorina of a gene encoding an NADP(+):D-xylose dehydrogenase (2007), FEMS Microbiol. Lett., 277, 249-253.
Organisms: Trichoderma reesei
Natural substrates and products: D-xylose + NADP+ -> D-xylono-1,5-lactone + NADPH + H+ (best substrate)
Substrates and products: D-galactose + NADP+ -> D-galactono-1,5-lactone + NADPH; D-glucose + NADP+ -> D-glucono-1,5-lactone + NADPH + H+; D-ribose + NADP+ -> ? + NADPH (low activity); L-arabinose + NADP+ -> L-arabinono-1,4-lactone + NADPH; no or poor activity with D-arabinose, D-mannose, L-rhamnose, D-lyxose, D-fructose, D-glyceraldehyde, and DL-glyceraldehyde
Cofactors: NADP+ (dependent on, specific for)
Metals and ions: Mg2+
KM: kinetics, recombinant enzyme; 5.7 mM for D-glucose (pH 8.0, 30°C, recombinant enzyme); 24 mM for NADP+ (pH 8.1, 30°C, recombinant enzyme); 43 mM for D-xylose (pH 8.1, 30°C, recombinant enzyme)
kcat: 5.7 s-1 for D-glucose (pH 8.0, 30°C, recombinant enzyme); 21.8 s-1 for D-xylose (pH 8.1, 30°C, recombinant enzyme)
Specific activity: substrate specificity
Subunits: x * 42720, sequence calculation
Molecular weight: 42720 Da (x * 42720, sequence calculation)
pH optimum: 8.1 (assay at)
Temperature optimum: 30 °C (assay at)
Cloning: gene xyd1, DNA and amino acid sequence determination and analysis, functional expression of the His-tagged enzyme in Saccharomyces cerevisiae
Purification: recombinant His-tagged enzyme from Saccharomyces cerevisiae by nickel affinity chromatography

Johnsen, U.; Dambeck, M.; Zaiss, H.; Fuhrer, T.; Soppa, J.; Sauer, U.; Schoenheit, P. D-xylose degradation pathway in the halophilic archaeon Haloferax volcanii (2009), J. Biol. Chem., 284, 27290-27303.
Organisms: Haloferax volcanii, Haloferax volcanii DS2
Natural substrates and products: D-xylose + NADP+ -> D-xylono-1,5-lactone + NADPH + H+ (initial step in xylose degradation) [Haloferax volcanii, Haloferax volcanii DS2]
Substrates and products: D-glucose + NAD(P)+ -> D-gluconolactone + NAD(P)H [Haloferax volcanii]; D-glucose + NADP+ -> D-glucono-1,5-lactone + NADPH + H+ (20% of the activity with D-xylose) [Haloferax volcanii, Haloferax volcanii DS2]; D-xylose + NAD(P)+ -> D-xylonolactone + NAD(P)H (is highly specific for D-xylose) [Haloferax volcanii]; D-xylose + NAD+ <=> D-xylono-1,5-lactone + NADH + H+ [Haloferax volcanii]; D-xylose + NADP+ -> D-xylono-1,5-lactone + NADPH + H+ [Haloferax volcanii, Haloferax volcanii DS2]; no significant oxidation with L-arabinose, D-arabinose, D-ribose, D-mannose, and L-mannose [Haloferax volcanii]
Cofactors: NAD(P)+ [Haloferax volcanii]; NADP+ (no activity with NAD+) [Haloferax volcanii]
Activators (+): induced by D-xylose [Haloferax volcanii]
KM: 0.031 mM for NADP+ [Haloferax volcanii]; 0.36 mM for NAD+ [Haloferax volcanii]; 0.75 mM for NADP+ (pH 8.3, 42°C) [Haloferax volcanii]; 4.7 mM for D-xylose [Haloferax volcanii]; 8-9 mM for D-xylose (pH 8.3, 42°C) [Haloferax volcanii]; 198 mM for D-glucose [Haloferax volcanii]
Specific activity: 7.8 µmol/min/mg (with D-glucose as substrate) [Haloferax volcanii]; 10 µmol/min/mg (pH 8.3, 42°C) [Haloferax volcanii]; 24.1 µmol/min/mg (with D-xylose as substrate) [Haloferax volcanii]
Source tissue: culture condition:xylose-grown cell [Haloferax volcanii]
Variants: in-frame deletion mutant can not grow on xylose but grows unaffected on glucose as the wild-type [Haloferax volcanii]
Subunits: tetramer (4 * 5550, SDS-PAGE. 4 * 42300, sequence analysis) [Haloferax volcanii]
Molecular weight: 5550 Da (4 * 5550, SDS-PAGE. 4 * 42300, sequence analysis) [Haloferax volcanii]; 42300 Da (4 * 5550, SDS-PAGE. 4 * 42300, sequence analysis) [Haloferax volcanii]; 165000 Da (native enzyme) [Haloferax volcanii]
Cloning: cloned into pET19b, resulting plasmid harvested from Escherichia coli JM109, sequenced, and transformed into Escherichia coli Rosetta(DE3)-pLysS expression strain [Haloferax volcanii]; expression in Escherichia coli [Haloferax volcanii]
Purification: on Ni-NTA column and by gel filtration [Haloferax volcanii]

Mihasan, M.; Stefan, M.; Hritcu, L.; Artenie, V.; Brandsch, R. Evidence of a plasmid-encoded oxidative xylose-catabolic pathway in Arthrobacter nicotinovorans pAO1 (2013), Res. Microbiol., 164, 22-30.
Organisms: Paenarthrobacter nicotinovorans
Substrates and products: D-xylose + NAD+ -> D-xylono-1,5-lactone + NADH + H+ (very low activity compared to NADP+); D-xylose + NADP+ -> D-xylono-1,5-lactone + NADPH + H+; at concentrations of up to 50 mM of L-xylose, D-ribose, D-arabinose, L-arabinose, D-glucose, D-galactose or D-fructose, the enzyme produces little NADPH and the specific activity toward these substrates are below 5% of the activity recorded with D-xylose
Cofactors: NAD+ (very low activity compared to NADP+); NADP+ (strong preference for NADP+)
Metals and ions: Zn2+ (2 mol Zn2+ per monomer)
KM: 0.32 mM for NADP+ (28°C, pH 7.8); 5.03 mM for NAD+ (28°C, pH 7.8); 15.2 mM for D-xylose (28°C, pH 7.8, with NADP+ as cofactor)
kcat: 1.5 s-1 for NAD+ (28°C, pH 7.8); 10.5 s-1 for NADP+ (28°C, pH 7.8); 14.9 s-1 for D-xylose (28°C, pH 7.8, with NADP+ as cofactor)
kcat/KM: 0.298 mM-1 s-1 for NAD+ (28°C, pH 7.8); 0.98 mM-1 s-1 for D-xylose (28°C, pH 7.8, with NADP+ as cofactor); 32 mM-1 s-1 for NADP+ (28°C, pH 7.8)
Subunits: homotetramer (4 * 47000, SDS-PAGE)
Molecular weight: 47000 Da (4 * 47000, SDS-PAGE)
Cloning: expressed in Escherichia coli

Ahmed, Y.; Ibrahim, I.; Khan, J.; Kumosani, T. Oxidation and reduction of D-xylose by cell-free extract of Hansenula polymorpha (2011), Aust. J. Basic Appl. Sci., 5, 95-100.
Organisms: Ogataea angusta
Natural substrates and products: D-xylose + NADP+ <=> D-xylono-1,5-lactone + NADPH + H+; L-arabinose + NADP+ -> L-arabinono-1,4-lactone + NADPH + H+ (44% of the activity with D-xylose)
Substrates and products: no substrates: D-arabinose, D-glucose, D-mannose, D-galactose
Cofactors: NADP+; NADPH

Nygard, Y.; Toivari, M.H.; Penttilae, M.; Ruohonen, L.; Wiebe, M.G. Bioconversion of d-xylose to d-xylonate with Kluyveromyces lactis (2011), Metab. Eng., 13, 383-391.
Organisms: Trichoderma reesei
Natural substrates and products: D-xylose + NADP+ -> D-xylono-1,5-lactone + NADPH + H+
Cofactors: NADP+
Cloning: expression in Kluyveromyces lactis
Application: synthesis (production of up to19 g D-xylonate per litre in Kluyveromyces lactis expressing gene xyd1 upon growth on D-galactosel and D-xylose. D-Xylose uptake is not affected by deletion of either the D-xylose reductase XYL1 or a putative xylitol dehydrogenase encoding gene XYL2 in xyd1 expressing strains)

Enzyme: EC 1.1.1.179: D-xylose 1-dehydrogenase (NADP+, D-xylono-1,5-lactone-forming).
Synonyms: D-xylose (nicotinamide adenine dinucleotide phosphate) dehydrogenase, D-xylose 1-dehydrogenase (NADP), D-xylose dehydrogenase, D-xylose-NADP dehydrogenase, D-xylose:NADP+ oxidoreductase, NADP+-dependent D-xylose dehydrogenase, NADP+:D-xylose dehydrogenase, XDH, xyd1
BRENDA pathways: Entner Doudoroff pathway; d-xylose degradation; degradation of pentoses
KEGG pathways: Biosynthesis of secondary metabolites; Galactose metabolism; Microbial metabolism in diverse environments; Pentose and glucuronate interconversions; Pentose phosphate pathway
MetaCyc pathways: D-xylose degradation IV; D-xylose degradation V; Entner-Doudoroff pathway II (non-phosphorylative); Entner-Doudoroff pathway III (semi-phosphorylative); L-arabinose degradation III; L-arabinose degradation IV; L-arabinose degradation V
Johnsen 2004, Protein: gfo6 (Q5UY95)
Carbone 2008, Protein: DHDH (Q9TQS6)
Carbone 2008, Names used: NADP+-dependent D-xylose dehydrogenase
Berghaell 2007, Protein: xyd1 (A8BT09) (i.e. Trichoderma reesei, strain VTT-D-80133, gene xyd1)
Berghaell 2007, Names used: NADP+-dependent D-xylose dehydrogenase; NADP+:D-xylose dehydrogenase
Johnsen 2009, Protein: xacA (D4GP29), HVO_B0029 (D4GP30) (xacA (D4GP29): DS70 strain H26) [Haloferax volcanii]; HVO_B0029 (D4GP30) [Haloferax volcanii DS2]
Johnsen 2009, Names used: D-xylose dehydrogenase [Haloferax volcanii]; XDH [Haloferax volcanii]
Nygard 2011, Names used: xyd1